Organism: Homo sapiens

Complexes listed under this subunit:
1. ATP8B4-CDC50B P4-ATPase complex: CDC50B, ATP8B4 [ComplexPortal; PMID 30509129, 26567335, 14755292, 27458383, 25315773, 20961850]
2. ATP8B1-CDC50B P4-ATPase complex: ATP8B1, CDC50B [ComplexPortal, PDB; PMID 30509129, 26567335, 14755292, 27458383, 25315773, 20961850; PDB:7vgh]

Subunit: TMEM30B